# RHOBTB2
Organism: Homo sapiens
Identifier: Q9BYZ6
Protein name: Rho-related BTB domain-containing protein 2

Regulation collected from pathway and interaction resources:
- E2F1 (Transcription factor E2F1) induces transcription of RHOBTB2 [ENCODE-proximal, ExTRI, GEREDB, NTNU.Curated; PMID 18039672]
- Binding partners, no direction known: CUL3 [HINT, Lit-BM-17; PMID 15107402, 18835386, 34591642, 21145461]; HSP90AA1 [BioGRID, Lit-BM-17; PMID 24608665, 26517842]

Intercellular roles and location: intracellular